Automatic matches of the figure's words to Homo sapiens gene names (unchecked): PPARA, CXCL1, BCL2, CASP3
Automatic matches of the figure's words to Mus musculus gene names (unchecked): Ppara, Cxcl1, Bcl2, Casp3

Caption: Steatosis is a hepatic manifestation of metabolic syndrome. Lipotoxicity and inflammation induce hepatic expression of CXCL1 and IL-8, which promotes NASH development. Fatty liver induced by 3-month HFD feeding has prominent fat accumulation with relatively low levels of ROS and oxidative stress. Under this condition, activation of p38α is mild, which preferentially activates the signaling pathways that lead to FA β-oxidation via PPARα phosphorylation than those activating hepatocyte death. NASH induced by HFD+Cxcl1 challenge has significant hepatic neutrophil infiltration and subsequent ROS production, which causes a greater degree of oxidative stress and p38 phosphorylation than HFD feeding alone via upstream kinases (e.g., ASK1) as reported by our previous work (illustrated in the red square).() This condition further stimulates the signaling pathway leading to hepatocyte apoptosis via BCL2 phosphorylation, CASP3 cleavage, and CHOP upregulation. Therefore, in simple steatosis induced by HFD, p38α plays an adaptive role to protect against fat accumulation, whereas in NASH induced by HFD+Cxcl1, robust p38α activation promotes hepatocyte death and liver inflammation, thereby exacerbating NASH.
Paper: Protective and Detrimental Roles of p38α MAPK in Different Stages of Nonalcoholic Fatty Liver Disease. Seonghwan Hwang, et al. Hepatology. ;72(3):873-891. PMC7704563, F8
Pathway figure: Schematic overview of the distinct roles of p38A depending on the disease stages during NAFLD progression
